Sarcoaldesterol A
KEGG compound C19656
Also called: (3beta,5alpha,6beta,11alpha)-Gorgostane-3,5,6,11-tetrol

[Properties]
  Formula: C30H52O4
  Exact mass: 476.3866
  Mol weight: 476.7315

[Classification]
  Compounds with biological roles > Steroids > 30-Carbon atoms > Gorgostane derivatives

[Cross-references]
  PubChem: 135626124
  ChEBI: 144393
